Oit1
Organism: Mus musculus

Receptors in cell-cell communication lists:
- Fpr1 (N-formyl peptide receptor 1): listed by LIANA mouse consensus
- Fpr2 (Formyl peptide receptor 2): listed by LIANA mouse consensus
- Pkd2 (Polycystin-2): listed by NicheNet v1; predicted